Lhx1os, Pdia3 mouse PMID:36647387
GO-CAM causal activity model. Organism: Mus musculus.
Gene products: Lhx1os, Pdia3

Activities:
1. activity of Lhx1os [mutant phenotype: PMID 36647387]
   is causally upstream of or within spinal cord motor neuron differentiation [mutant phenotype: PMID 36647387]

2. activity of Lhx1os [mutant phenotype: PMID 36647387]
   is causally upstream of or within locomotory behavior [mutant phenotype: PMID 36647387]

3. activity of Lhx1os [mutant phenotype: PMID 36647387]
   is causally upstream of or within response to endoplasmic reticulum stress [mutant phenotype: PMID 36647387]

4. activity of Lhx1os [mutant phenotype: PMID 36647387]
   is causally upstream of or within response to unfolded protein [mutant phenotype: PMID 36647387]

5. activity of Lhx1os [mutant phenotype: PMID 36647387]
   is causally upstream of or within gene expression [mutant phenotype: PMID 36647387]

6. protein binding, enabled by Lhx1os [physical interaction: PMID 36647387]

7. lncRNA binding, enabled by Pdia3 [physical interaction: PMID 36647387]